Pathway figure: PI3K pathway
Paper: Current Medical Treatment of Patients with Non-Colorectal Liver Metastases: Primary Tumor Breast Cancer. Cornelia Liedtke, et al. Viszeralmedizin. 2015 Dec;31(6):424-432. PMC4748775, F1
Text mining of the figure suggests these Homo sapiens genes: AKT3, AKT2, AKT1, SERPINA4, PTEN, PI3
